EC 2.4.99.23: lipopolysaccharide heptosyltransferase I (BRENDA) (part 1 of 2)
MetaCyc pathways: lipid A-core biosynthesis (E. coli K-12); lipid A-core biosynthesis (Salmonella)

Protein in Escherichia coli: waaC (P24173) [Czyzyk 2011, Moreau 2008, Gronow 2000, Gronow 2001, Cote 2020, Milicaj 2022]; studied in [Kadrmas 1998, Czyzyk 2013, Nkosana 2018]
Natural substrates and products in Escherichia coli: ADP-L-glycero-beta-D-manno-heptose + (3-deoxy-alpha-D-manno-oct-2-ulopyranosylonate)-(2->4)-(3-deoxy-alpha-D-manno-oct-2-ulopyranosylonate)-(2->6)-2-deoxy-3-O-[(3R)-3-(tetradecanoyloxy)tetradecanoyl]-2-[[(3R)-3-(dodecanoyloxy)tetradecanoyl]amino]-4-O-phospho-beta-D-glucopyranosyl-(1->6)-2-deoxy-3-O-[(3R)-3-hydroxytetradecanoyl]-2-[[(3R)-3-hydroxytetradecanoyl]amino]-1-O-phosphono-alpha-D-glucopyranose -> ADP + alpha-L-glycero-D-manno-heptosyl-(1->5)-[(3-deoxy-alpha-D-manno-oct-2-ulopyranosylonate)-(2->4)]-(3-deoxy-alpha-D-manno-oct-2-ulopyranosylonate)-(2->6)-2-deoxy-3-O-[(3R)-3-(tetradecanoyloxy)tetradecanoyl]-2-[[(3R)-3-(dodecanoyloxy)tetradecanoyl]amino]-4-O-phospho-beta-D-glucopyranosyl-(1->6)-2-deoxy-3-O-[(3R)-3-hydroxytetradecanoyl]-2-[[(3R)-3-hydroxytetradecanoyl]amino]-1-O-phosphono-alpha-D-glucopyranose (the enzyme is essential for the transfer of the first heptosyl moiety in the core oligosaccharide of lipopolysaccharide) [Czyzyk 2011]; characterization of ADP-L-glycero-beta-D-manno-heptose as the physiological substrate [Gronow 2001]; ADP-L-glycero-beta-D-manno-heptose + a 3-deoxy-alpha-D-manno-oct-2-ulopyranosonic acid of the growing core region of lipopolysaccharide -> ? [Czyzyk 2013]
Substrates and products in Escherichia coli: ADP-L-glycero-beta-D-manno-heptose + (3-deoxy-alpha-D-manno-oct-2-ulopyranosylonate)-(2->4)-(3-deoxy-alpha-D-manno-oct-2-ulopyranosylonate)-(2->6)-2-deoxy-2-amino-4-O-phospho-beta-D-glucopyranosyl-(1->6)-2-deoxy-2-amino-1-O-phosphono-alpha-D-glucopyranose -> ADP + alpha-L-glycero-D-manno-heptosyl-(1->5)-[(3-deoxy-alpha-D-manno-oct-2-ulopyranosylonate)-(2->4)]-(3-deoxy-alpha-D-manno-oct-2-ulopyranosylonate)-(2->6)-2-deoxy-2-amino-4-O-phospho-beta-D-glucopyranosyl-(1->6)-2-deoxy-2-amino-1-O-phosphono-alpha-D-glucopyranose [Czyzyk 2011]; ADP-L-glycero-beta-D-manno-heptose + (3-deoxy-alpha-D-manno-oct-2-ulopyranosylonate)-(2->4)-(3-deoxy-alpha-D-manno-oct-2-ulopyranosylonate)-(2->6)-2-deoxy-2-[[(3R)-3-(dodecanoyloxy)tetradecanoyl]amino]-4-O-phospho-beta-D-glucopyranosyl-(1->6)-2-deoxy-2-[[(3R)-3-hydroxytetradecanoyl]amino]-1-O-phosphono-alpha-D-glucopyranose -> ADP + alpha-L-glycero-D-manno-heptosyl-(1->5)-[(3-deoxy-alpha-D-manno-oct-2-ulopyranosylonate)-(2->4)]-(3-deoxy-alpha-D-manno-oct-2-ulopyranosylonate)-(2->6)-2-deoxy-2-[[(3R)-3-(dodecanoyloxy)tetradecanoyl]amino]-4-O-phospho-beta-D-glucopyranosyl-(1->6)-2-deoxy-2-[[(3R)-3-hydroxytetradecanoyl]amino]-1-O-phosphono-alpha-D-glucopyranose [Czyzyk 2011]; ADP-L-glycero-beta-D-manno-heptose + (3-deoxy-alpha-D-manno-oct-2-ulopyranosylonate)-(2->4)-(3-deoxy-alpha-D-manno-oct-2-ulopyranosylonate)-(2->6)-2-deoxy-3-O-[(3R)-3-(tetradecanoyloxy)tetradecanoyl]-2-[[(3R)-3-(dodecanoyloxy)tetradecanoyl]amino]-4-O-phospho-beta-D-glucopyranosyl-(1->6)-2-deoxy-3-O-[(3R)-3-hydroxytetradecanoyl]-2-[[(3R)-3-hydroxytetradecanoyl]amino]-1-O-phosphono-alpha-D-glucopyranose -> ADP + alpha-L-glycero-D-manno-heptosyl-(1->5)-[(3-deoxy-alpha-D-manno-oct-2-ulopyranosylonate)-(2->4)]-(3-deoxy-alpha-D-manno-oct-2-ulopyranosylonate)-(2->6)-2-deoxy-3-O-[(3R)-3-(tetradecanoyloxy)tetradecanoyl]-2-[[(3R)-3-(dodecanoyloxy)tetradecanoyl]amino]-4-O-phospho-beta-D-glucopyranosyl-(1->6)-2-deoxy-3-O-[(3R)-3-(tetradecanoyloxy)tetradecanoyl]-2-[[(3R)-3-hydroxytetradecanoyl]amino]-1-O-phosphono-alpha-D-glucopyranose (the enzyme transfers L-glycero-D-manno-heptose to a 3-deoxy-alpha-D-oct-2-ulopyranosonic acid of the growing core region of lipopolysaccharide. The catalytic efficiency of the enzyme with the fully deacylated analogue of Escherichia coli HepI Lipid A is 12fold greater than with the fully acylated substrate) [Czyzyk 2011]; ADP-L-glycero-beta-D-manno-heptose + (3-deoxy-alpha-D-manno-oct-2-ulopyranosylonate)-(2->6)-2-deoxy-3-O-[(3R)-3-(tetradecanoyloxy)tetradecanoyl]-2-[[(3R)-3-(dodecanoyloxy)tetradecanoyl]amino]-4-O-phospho-beta-D-glucopyranosyl-(1->6)-2-deoxy-3-O-[(3R)-3-hydroxytetradecanoyl]-2-[[(3R)-3-(tetradecanoyloxy)tetradecanoyl]amino]-1-O-phosphono-alpha-D-glucopyranose -> ADP + alpha-L-glycero-D-manno-heptosyl-(1->5)-(3-deoxy-alpha-D-manno-oct-2-ulopyranosylonate)-(2->6)-2-deoxy-3-O-[(3R)-3-(tetradecanoyloxy)tetradecanoyl]-2-[[(3R)-3-(dodecanoyloxy)tetradecanoyl]amino]-4-O-phospho-beta-D-glucopyranosyl-(1->6)-2-deoxy-3-O-[(3R)-3-hydroxytetradecanoyl]-2-[[(3R)-3-(tetradecanoyloxy)tetradecanoyl]amino]-1-O-phosphono-alpha-D-glucopyranose (the enzyme transfers L-glycero-D-manno-heptose to a 3-deoxy-alpha-D-oct-2-ulopyranosonic acid of the growing core region of lipopolysaccharide. The catalytic efficiency of the enzyme with the fully deacylated alpha-Kdo-(2->4)-alpha-Kdo-(2->6)-lipid A is 12fold greater than with the fully acylated substrate) [Czyzyk 2011]
Substrates and products in Escherichia coli: the enzyme is able to catalyze heptose transfer to underacylated and fully deacylated Kdo2-lipid A analogs. This activity does not require addition of detergent. Thus, the enzyme appears to only recognize the Kdo sugar region of these acceptor molecules [Czyzyk 2011]; ADP-L-glycero-beta-D-manno-heptose + lipopolysaccahride from Salmonella minnesota R595 -> ADP + ? [Moreau 2008]; ADP-alpha-D-mannose + (3-deoxy-alpha-D-manno-oct-2-ulopyranosylonate)-(2->4)-(3-deoxy-alpha-D-manno-oct-2-ulopyranosylonate)-(2->6)-2-deoxy-2-[[(3R)-3-hydroxytetradecanoyl]amino]-3-O-[(3R)-3-hydroxytetradecanoyl]-4-O-phosphono-beta-D-glucopyranosyl-(1->6)-2-deoxy-3-O-[(3R)-3-hydroxytetradecanoyl]-2-[[(3R)-3-hydroxytetradecanoyl]amino]-1-O-phosphono-alpha-D-glucopyranose -> ? (i.e. alpha-Kdo-(2->4)-alpha-Kdo-(2->6)-lipid IVA. ADP-alpha-D-mannose is a poor substrate) [Gronow 2000]; ADP-L-glycero-beta-D-manno-heptose + (3-deoxy-alpha-D-manno-oct-2-ulopyranosylonate)-(2->4)-(3-deoxy-alpha-D-manno-oct-2-ulopyranosylonate)-(2->6)-2-deoxy-2-[[(3R)-3-hydroxytetradecanoyl]amino]-3-O-[(3R)-3-hydroxytetradecanoyl]-4-O-phosphono-beta-D-glucopyranosyl-(1->6)-2-deoxy-3-O-[(3R)-3-hydroxytetradecanoyl]-2-[[(3R)-3-hydroxytetradecanoyl]amino]-1-O-phosphono-alpha-D-glucopyranose -> ADP + alpha-L-glycero-D-manno-heptosyl-(1->5)-[(3-deoxy-alpha-D-manno-oct-2-ulopyranosylonate)-(2->4)]-(3-deoxy-alpha-D-manno-oct-2-ulopyranosylonate)-(2->6)-2-deoxy-2-[[(3R)-3-hydroxytetradecanoyl]amino]-3-O-[(3R)-3-hydroxytetradecanoyl]-4-O-phospho-beta-D-glucopyranosyl-(1->6)-2-deoxy-3-O-[(3R)-3-hydroxytetradecanoyl]-2-[[(3R)-3-hydroxytetradecanoyl]amino]-1-O-phosphono-alpha-D-glucopyranose (i.e. alpha-Kdo-(2->4)-alpha-Kdo-(2->6)-lipid IVA) [Gronow 2000]; ADP-alpha-D-mannose + (3-deoxy-alpha-D-manno-oct-2-ulopyranosylonate)-(2->4)-(3-deoxy-alpha-D-manno-oct-2-ulopyranosylonate)-(2->6)-2-deoxy-2-[[(3R)-3-hydroxytetradecanoyl]amino]-3-O-[(3R)-3-hydroxytetradecanoyl]-4-O-phosphono-beta-D-glucopyranosyl-(1->6)-2-deoxy-3-O-[(3R)-3-hydroxytetradecanoyl]-2-[[(3R)-3-hydroxytetradecanoyl]amino]-1-O-phosphono-alpha-D-glucopyranose -> ADP + ? (i.e. alpha-Kdo-(2->4)-alpha-Kdo-(2->6)-lipid IVA. In cell extracts, ADP-mannose can serve as an alternative donor, but is mannosylated at less than 1% the rate of alpha-Kdo-(2->4)-alpha-Kdo-(2->6)-lipid IVA) [Kadrmas 1998]; ADP-L-glycero-beta-D-manno-heptose + (3-deoxy-alpha-D-manno-oct-2-ulopyranosylonate)-(2->4)-(3-deoxy-alpha-D-manno-oct-2-ulopyranosylonate)-(2->6)-2-deoxy-2-[[(3R)-3-hydroxytetradecanoyl]amino]-3-O-[(3R)-3-hydroxytetradecanoyl]-4-O-phosphono-beta-D-glucopyranosyl-(1->6)-2-deoxy-3-O-[(3R)-3-hydroxytetradecanoyl]-2-[[(3R)-3-hydroxytetradecanoyl]amino]-1-O-phosphono-alpha-D-glucopyranose -> ADP + alpha-L-glycero-D-manno-heptosyl-(1->5)-[(3-deoxy-alpha-D-manno-oct-2-ulopyranosylonate)-(2->4)]-(3-deoxy-alpha-D-manno-oct-2-ulopyranosylonate)-(2->6)-2-deoxy-2-[[(3R)-3-hydroxytetradecanoyl]amino]-3-O-[(3R)-3-hydroxytetradecanoyl]-4-O-phospho-beta-D-glucopyranosyl-(1->6)-2-deoxy-3-O-[(3R)-3-hydroxytetradecanoyl]-2-[[(3R)-3-hydroxytetradecanoyl]amino]-1-O-phosphono-alpha-D-glucopyranose (i.e. alpha-Kdo-(2->4)-alpha-Kdo-(2->6)-lipid IVA. It is possible to assay the enzyme in crude cell extracts using ADP-mannose in place of ADP-L-glycero-beta-D-manno-heptose. No activity without detergent) [Kadrmas 1998]
Substrates and products in Escherichia coli: the purified enzyme displays no activity with ADP-glucose, GDP-mannose, UDP-glucose, or UDP-galactose [Kadrmas 1998]; ADP-L-glycero-beta-D-manno-heptose + (3-deoxy-alpha-D-manno-oct-2-ulopyranosylonate)-(2->4)-(3-deoxy-alpha-D-manno-oct-2-ulopyranosylonate)-(2->6)-2-deoxy-2-[[(3R)-3-hydroxytetradecanoyl]amino]-3-O-[(3R)-3-hydroxytetradecanoyl]-4-O-phosphono-beta-D-glucopyranosyl-(1->6)-2-deoxy-3-O-[(3R)-3-hydroxytetradecanoyl]-2-[[(3R)-3-hydroxytetradecanoyl]amino]-1-O-phosphono-alpha-D-glucopyranose -> ADP + alpha-L-glycero-D-manno-heptosyl-(1->5)-[(3-deoxy-alpha-D-manno-oct-2-ulopyranosylonate)-(2->4)]-(3-deoxy-alpha-D-manno-oct-2-ulopyranosylonate)-(2->6)-2-deoxy-2-[[(3R)-3-hydroxytetradecanoyl]amino]-3-O-[(3R)-3-hydroxytetradecanoyl]-4-O-phospho-beta-D-glucopyranosyl-(1->6)-2-deoxy-3-O-[(3R)-3-hydroxytetradecanoyl]-2-[[(3R)-3-hydroxytetradecanoyl]amino]-1-O-phosphono-alpha-D-glucopyranose (i.e. alpha-Kdo-(2->4)-alpha-Kdo-(2->6)-lipid IVA. Characterization of ADP-L-glycero-beta-D-manno-heptose as the physiological substrate) [Gronow 2001]; ADP-L-glycero-beta-D-manno-heptose + O-deacylated Kdo2-lipidA -> ? [Czyzyk 2013]; ADP-L-glycero-beta-D-manno-heptose + alpha-Kdo-(2->4)-alpha-Kdo-(2->6)-[O-deacylated Escherichia coli Kdo2-lipid A] -> ADP + alpha-Hep-(1->5)-[alpha-Kdo-(2->4)]-alpha-Kdo-(2->6)-[O-deacylated Escherichia coli Kdo2-lipid A] [Cote 2020, Nkosana 2018, Milicaj 2022]
Activators (+) in Escherichia coli: Triton X-100 (the enzymatic activity is dependent upon the presence of Triton X-100. At concentrations greater than 0.1% Triton X-100, the transferase activity is inhibited) [Kadrmas 1998]
Inhibitors (-) in Escherichia coli: 2-aryl-5-methyl-4-(5-aryl-furan-2-yl-methylene)-2,4-dihydro-pyrazol-3-one (micromolar inhibitors are identified by virtual screening, promising lead series for further optimization as antivirulence drug) [Moreau 2008]; 3-[(4Z)-4-([5-[3-(methoxycarbonyl)phenyl]furan-2-yl]methylidene)-3-methyl-5-oxo-4,5-dihydro-1H-pyrazol-1-yl]benzoic acid [Moreau 2008]; 3-[(4Z)-4-[[5-(3-acetylphenyl)furan-2-yl]methylidene]-3-methyl-5-oxo-4,5-dihydro-1H-pyrazol-1-yl]benzoic acid [Moreau 2008]; 3-[(4Z)-4-[[5-(3-carboxyphenyl)furan-2-yl]methylidene]-3-methyl-5-oxo-4,5-dihydro-1H-pyrazol-1-yl]benzoic acid [Moreau 2008]; 3-[(4Z)-4-[[5-(4-carboxyphenyl)furan-2-yl]methylidene]-3-methyl-5-oxo-4,5-dihydro-1H-pyrazol-1-yl]benzoic acid [Moreau 2008]; 4-(5-[(Z)-[1-(3-carboxyphenyl)-3-methyl-5-oxo-1,5-dihydro-4H-pyrazol-4-ylidene]methyl]furan-2-yl)-2-methylbenzoic acid [Moreau 2008]; 4-[(4Z)-3-methyl-5-oxo-4-[(5-phenylfuran-2-yl)methylidene]-4,5-dihydro-1H-pyrazol-1-yl]benzoic acid [Moreau 2008]; 4-[(4Z)-4-[[5-(3-carbamoylphenyl)furan-2-yl]methylidene]-3-methyl-5-oxo-4,5-dihydro-1H-pyrazol-1-yl]benzoic acid [Moreau 2008]; 4-[(4Z)-4-[[5-(4-carboxyphenyl)furan-2-yl]methylidene]-3-methyl-5-oxo-4,5-dihydro-1H-pyrazol-1-yl]benzoic acid [Moreau 2008]; 5-(5-[(Z)-[1-(3-carboxyphenyl)-3-methyl-5-oxo-1,5-dihydro-4H-pyrazol-4-ylidene]methyl]furan-2-yl)-2-chlorobenzoic acid [Moreau 2008]; 5-(5-[(Z)-[1-(4-carboxyphenyl)-3-methyl-5-oxo-1,5-dihydro-4H-pyrazol-4-ylidene]methyl]furan-2-yl)-2-chlorobenzoic acid [Moreau 2008]; Triton X-100 (the enzymatic activity is dependent upon the presence of Triton X-100. At concentrations greater than 0.1% Triton X-100, the transferase activity is inhibited) [Kadrmas 1998]; allyl-beta-D-galactopyranoside (10% inhibition) [Nkosana 2018]; allyl-beta-D-glucopyranoside (19.6% inhibition) [Nkosana 2018]; D-galactose (28.5% inhibition) [Nkosana 2018]; D-glucose (36% inhibition) [Nkosana 2018]; decene-beta-D-galactopyranoside (5% inhibition) [Nkosana 2018]; decene-beta-D-glucopyranoside (23.4% inhibition) [Nkosana 2018]; heptene-beta-D-galactopyranoside (7.8% inhibition) [Nkosana 2018]; heptene-beta-D-glucopyranoside (11.9% inhibition) [Nkosana 2018]; hexene-beta-D-galactopyranoside (22.6% inhibition) [Nkosana 2018]; hexene-beta-D-glucopyranoside (29.7% inhibition) [Nkosana 2018]; methyl-alpha-D-galactopyranoside (8.8% inhibition) [Nkosana 2018]; methyl-alpha-D-glucopyranoside (27.8% inhibition) [Nkosana 2018]; methyl-beta-D-galactopyranoside (7% inhibition) [Nkosana 2018]
Inhibitors (-) in Escherichia coli: methyl-beta-D-glucopyranoside (19.5% inhibition) [Nkosana 2018]; n-octyl-beta-D-glucopyranoside (8.3% inhibition) [Nkosana 2018]; octene-alpha-D-galactopyranoside (8.8% inhibition) [Nkosana 2018]; octene-alpha-D-glucopyranoside (16.7% inhibition) [Nkosana 2018]; octene-beta-D-galactopyranoside (6.3% inhibition) [Nkosana 2018]; octene-beta-D-glucopyranoside (4.2% inhibition) [Nkosana 2018]; amikacin [Milicaj 2022]; kanamycin B (competitive inhibition) [Milicaj 2022]; neomycin (competitive inhibition) [Milicaj 2022]; streptomycin (non-competitive inhibition) [Milicaj 2022]; tobramycin (mixed competitive inhibition) [Milicaj 2022]
Ki in Escherichia coli: 0.001 mM for 5-(5-[(Z)-[1-(3-carboxyphenyl)-3-methyl-5-oxo-1,5-dihydro-4H-pyrazol-4-ylidene]methyl]furan-2-yl)-2-chlorobenzoic acid (pH and temperature not specified in the publication) [Moreau 2008]; 0.002 mM for 3-[(4Z)-4-[[5-(3-carboxyphenyl)furan-2-yl]methylidene]-3-methyl-5-oxo-4,5-dihydro-1H-pyrazol-1-yl]benzoic acid (pH and temperature not specified in the publication) [Moreau 2008]; 0.003 mM for 3-[(4Z)-4-[[5-(4-carboxyphenyl)furan-2-yl]methylidene]-3-methyl-5-oxo-4,5-dihydro-1H-pyrazol-1-yl]benzoic acid (pH and temperature not specified in the publication) [Moreau 2008]; 0.0031 mM for 5-(5-[(Z)-[1-(4-carboxyphenyl)-3-methyl-5-oxo-1,5-dihydro-4H-pyrazol-4-ylidene]methyl]furan-2-yl)-2-chlorobenzoic acid (pH and temperature not specified in the publication) [Moreau 2008]; 0.015 mM for 3-[(4Z)-4-[[5-(3-acetylphenyl)furan-2-yl]methylidene]-3-methyl-5-oxo-4,5-dihydro-1H-pyrazol-1-yl]benzoic acid (pH and temperature not specified in the publication) [Moreau 2008]; 0.018 mM for 4-[(4Z)-4-[[5-(3-carbamoylphenyl)furan-2-yl]methylidene]-3-methyl-5-oxo-4,5-dihydro-1H-pyrazol-1-yl]benzoic acid (pH and temperature not specified in the publication) [Moreau 2008]; 0.031 mM for 4-(5-[(Z)-[1-(3-carboxyphenyl)-3-methyl-5-oxo-1,5-dihydro-4H-pyrazol-4-ylidene]methyl]furan-2-yl)-2-methylbenzoic acid (pH and temperature not specified in the publication) [Moreau 2008]; 0.049 mM for 3-[(4Z)-4-([5-[3-(methoxycarbonyl)phenyl]furan-2-yl]methylidene)-3-methyl-5-oxo-4,5-dihydro-1H-pyrazol-1-yl]benzoic acid (pH and temperature not specified in the publication) [Moreau 2008]; 0.051 mM for 4-[(4Z)-4-[[5-(4-carboxyphenyl)furan-2-yl]methylidene]-3-methyl-5-oxo-4,5-dihydro-1H-pyrazol-1-yl]benzoic acid (pH and temperature not specified in the publication) [Moreau 2008]; 0.055 mM for 4-[(4Z)-3-methyl-5-oxo-4-[(5-phenylfuran-2-yl)methylidene]-4,5-dihydro-1H-pyrazol-1-yl]benzoic acid (pH and temperature not specified in the publication) [Moreau 2008]; 0.28 mM for D-glucose (pH and temperature not specified in the publication) [Nkosana 2018]; 0.34 mM for hexene-beta-D-glucopyranoside (pH and temperature not specified in the publication) [Nkosana 2018]; 0.37 mM for methyl-alpha-D-glucopyranoside (pH and temperature not specified in the publication) [Nkosana 2018]; 0.5 mM for D-galactose (pH and temperature not specified in the publication) [Nkosana 2018]; 0.57 mM for hexene-beta-D-galactopyranoside (pH and temperature not specified in the publication) [Nkosana 2018]
Ki in Escherichia coli: 0.65 mM for allyl-beta-D-glucopyranoside (pH and temperature not specified in the publication) [Nkosana 2018]; 0.68 mM for methyl-beta-D-glucopyranoside (pH and temperature not specified in the publication) [Nkosana 2018]; 0.000422 mM for tobramycin (pH 7.5, 37°C, mutant enzyme R120A) [Milicaj 2022]; 0.000595 mM for streptomycin (pH 7.5, 37°C, wild-type enzyme) [Milicaj 2022]; 0.00099 mM for kanamycin B (pH 7.5, 37°C, wild-type enzyme) [Milicaj 2022]; 0.001125 mM for tobramycin (pH 7.5, 37°C, wild-type enzyme) [Milicaj 2022]; 0.001643 mM for neomycin (pH 7.5, 37°C, wild-type enzyme) [Milicaj 2022]; 0.0034 mM for tobramycin (pH 7.5, 37°C, mutant enzyme R60A) [Milicaj 2022]; 0.004258 mM for amikacin (pH 7.5, 37°C, wild-type enzyme) [Milicaj 2022]; 0.0058 mM for streptomycin (pH 7.5, 37°C, mutant enzyme R64A) [Milicaj 2022]; 0.006254 mM for streptomycin (pH 7.5, 37°C, mutant enzyme R60A) [Milicaj 2022]; 0.0067 mM for streptomycin (pH 7.5, 37°C, mutant enzyme R63A) [Milicaj 2022]; 0.00789 mM for streptomycin (pH 7.5, 37°C, mutant enzyme R61A) [Milicaj 2022]
KM in Escherichia coli: 0.00028 mM for (3-deoxy-alpha-D-manno-oct-2-ulopyranosylonate)-(2->4)-(3-deoxy-alpha-D-manno-oct-2-ulopyranosylonate)-(2->6)-2-deoxy-2-amino-4-O-phospho-beta-D-glucopyranosyl-(1->6)-2-deoxy-2-amino-1-O-phosphono-alpha-D-glucopyranose (pH and temperature not specified in the publication, in absence of detergent) [Czyzyk 2011]; 0.0004 mM for (3-deoxy-alpha-D-manno-oct-2-ulopyranosylonate)-(2->4)-(3-deoxy-alpha-D-manno-oct-2-ulopyranosylonate)-(2->6)-2-deoxy-2-[[(3R)-3-(dodecanoyloxy)tetradecanoyl]amino]-4-O-phospho-beta-D-glucopyranosyl-(1->6)-2-deoxy-2-[[(3R)-3-hydroxytetradecanoyl]amino]-1-O-phosphono-alpha-D-glucopyranose (pH and temperature not specified in the publication, with Triton X-100) [Czyzyk 2011]; 0.0005 mM for (3-deoxy-alpha-D-manno-oct-2-ulopyranosylonate)-(2->4)-(3-deoxy-alpha-D-manno-oct-2-ulopyranosylonate)-(2->6)-2-deoxy-2-amino-4-O-phospho-beta-D-glucopyranosyl-(1->6)-2-deoxy-2-amino-1-O-phosphono-alpha-D-glucopyranose (pH and temperature not specified in the publication, with Triton X-100) [Czyzyk 2011]; 0.0009 mM for (3-deoxy-alpha-D-manno-oct-2-ulopyranosylonate)-(2->4)-(3-deoxy-alpha-D-manno-oct-2-ulopyranosylonate)-(2->6)-2-deoxy-2-[[(3R)-3-(dodecanoyloxy)tetradecanoyl]amino]-4-O-phospho-beta-D-glucopyranosyl-(1->6)-2-deoxy-2-[[(3R)-3-hydroxytetradecanoyl]amino]-1-O-phosphono-alpha-D-glucopyranose (pH and temperature not specified in the publication, in absence of detergent) [Czyzyk 2011]; 0.009 mM for (3-deoxy-alpha-D-manno-oct-2-ulopyranosylonate)-(2->4)-(3-deoxy-alpha-D-manno-oct-2-ulopyranosylonate)-(2->6)-2-deoxy-2-[[(3R)-3-(dodecanoyloxy)tetradecanoyl]amino]-3-O-[(3R)-3-(tetradecanoyloxy)tetradecanoyl]-4-O-phospho-beta-D-glucopyranosyl-(1->6)-2-deoxy-3-O-[(3R)-3-hydroxytetradecanoyl]-2-[[(3R)-3-hydroxytetradecanoyl]amino]-1-O-phosphono-alpha-D-glucopyranose (pH and temperature not specified in the publication, with Triton X-100) [Czyzyk 2011]; 0.016 mM for (3-deoxy-alpha-D-manno-oct-2-ulopyranosylonate)-(2->6)-2-deoxy-2-[[(3R)-3-(dodecanoyloxy)tetradecanoyl]amino]-3-O-[(3R)-3-(tetradecanoyloxy)tetradecanoyl]-4-O-phospho-beta-D-glucopyranosyl-(1->6)-2-deoxy-3-O-[(3R)-3-hydroxytetradecanoyl]-2-[[(3R)-3-(tetradecanoyloxy)tetradecanoyl]amino]-1-O-phosphono-alpha-D-glucopyranose (pH and temperature not specified in the publication, with Triton X-100) [Czyzyk 2011]; 0.029 mM for (3-deoxy-alpha-D-manno-oct-2-ulopyranosylonate)-(2->4)-(3-deoxy-alpha-D-manno-oct-2-ulopyranosylonate)-(2->6)-2-deoxy-2-[[(3R)-3-(dodecanoyloxy)tetradecanoyl]amino]-3-O-[(3R)-3-(tetradecanoyloxy)tetradecanoyl]-4-O-phospho-beta-D-glucopyranosyl-(1->6)-2-deoxy-3-O-[(3R)-3-hydroxytetradecanoyl]-2-[[(3R)-3-hydroxytetradecanoyl]amino]-1-O-phosphono-alpha-D-glucopyranose (pH and temperature not specified in the publication, in absence of detergent) [Czyzyk 2011]
KM in Escherichia coli: 0.046 mM for (3-deoxy-alpha-D-manno-oct-2-ulopyranosylonate)-(2->6)-2-deoxy-2-[[(3R)-3-(dodecanoyloxy)tetradecanoyl]amino]-3-O-[(3R)-3-(tetradecanoyloxy)tetradecanoyl]-4-O-phospho-beta-D-glucopyranosyl-(1->6)-2-deoxy-3-O-[(3R)-3-hydroxytetradecanoyl]-2-[[(3R)-3-(tetradecanoyloxy)tetradecanoyl]amino]-1-O-phosphono-alpha-D-glucopyranose (pH and temperature not specified in the publication, in absence of detergent) [Czyzyk 2011]; 0.0045 mM for (3-deoxy-alpha-D-manno-oct-2-ulopyranosylonate)-(2->4)-(3-deoxy-alpha-D-manno-oct-2-ulopyranosylonate)-(2->6)-2-deoxy-2-[[(3R)-3-hydroxytetradecanoyl]amino]-3-O-[(3R)-3-hydroxytetradecanoyl]-4-O-phosphono-beta-D-glucopyranosyl-(1->6)-2-deoxy-3-O-[(3R)-3-hydroxytetradecanoyl]-2-[[(3R)-3-hydroxytetradecanoyl]amino]-1-O-phosphono-alpha-D-glucopyranose (pH 7.5, 30°C) [Kadrmas 1998]; 1.5 mM for ADP-alpha-D-mannose (pH 7.5, 30°C) [Kadrmas 1998]; 0.0014 mM for alpha-Kdo-(2->4)-alpha-Kdo-(2->6)-[O-deacylated Escherichia coli Kdo2-lipid A] (pH 7.5, 37°C, mutant enzyme R120A/R60A) [Cote 2020]; 0.0025 mM for alpha-Kdo-(2->4)-alpha-Kdo-(2->6)-[O-deacylated Escherichia coli Kdo2-lipid A] (pH 7.5, 37°C, mutant enzyme R61A) [Cote 2020]; 0.0029 mM for alpha-Kdo-(2->4)-alpha-Kdo-(2->6)-[O-deacylated Escherichia coli Kdo2-lipid A] (pH 7.5, 37°C, wild-type enzyme) [Cote 2020]; 0.0029 mM for alpha-Kdo-(2->4)-alpha-Kdo-(2->6)-[O-deacylated Escherichia coli Kdo2-lipid A] (pH 7.5, 37°C, mutant enzyme R120A/R61A) [Cote 2020]; 0.006 mM for alpha-Kdo-(2->4)-alpha-Kdo-(2->6)-[O-deacylated Escherichia coli Kdo2-lipid A] (pH 7.5, 37°C, mutant enzyme R189A) [Cote 2020]; 0.006 mM for alpha-Kdo-(2->4)-alpha-Kdo-(2->6)-[O-deacylated Escherichia coli Kdo2-lipid A] (pH 7.5, 37°C, mutant enzyme R60A) [Cote 2020]; 0.008 mM for alpha-Kdo-(2->4)-alpha-Kdo-(2->6)-[O-deacylated Escherichia coli Kdo2-lipid A] (pH 7.5, 37°C, mutant enzyme K64A) [Cote 2020]; 0.01 mM for alpha-Kdo-(2->4)-alpha-Kdo-(2->6)-[O-deacylated Escherichia coli Kdo2-lipid A] (pH 7.5, 37°C, mutant enzyme R63A) [Cote 2020]; 0.011 mM for alpha-Kdo-(2->4)-alpha-Kdo-(2->6)-[O-deacylated Escherichia coli Kdo2-lipid A] (pH 7.5, 37°C, mutant enzyme R120A/R63A) [Cote 2020]; 0.014 mM for alpha-Kdo-(2->4)-alpha-Kdo-(2->6)-[O-deacylated Escherichia coli Kdo2-lipid A] (pH 7.5, 37°C, mutant enzyme K192A) [Cote 2020]; 0.015 mM for alpha-Kdo-(2->4)-alpha-Kdo-(2->6)-[O-deacylated Escherichia coli Kdo2-lipid A] (pH 7.5, 37°C, mutant enzyme R120A) [Cote 2020]; 0.016 mM for alpha-Kdo-(2->4)-alpha-Kdo-(2->6)-[O-deacylated Escherichia coli Kdo2-lipid A] (pH 7.5, 37°C, mutant enzyme K98A) [Cote 2020]
KM in Escherichia coli: 0.02 mM for alpha-Kdo-(2->4)-alpha-Kdo-(2->6)-[O-deacylated Escherichia coli Kdo2-lipid A] (pH 7.5, 37°C, mutant enzyme K64A/R63A/R61A) [Cote 2020]; 0.034 mM for alpha-Kdo-(2->4)-alpha-Kdo-(2->6)-[O-deacylated Escherichia coli Kdo2-lipid A] (pH 7.5, 37°C, mutant enzyme R120A/K64A) [Cote 2020]; 0.037 mM for alpha-Kdo-(2->4)-alpha-Kdo-(2->6)-[O-deacylated Escherichia coli Kdo2-lipid A] (pH 7.5, 37°C, mutant enzyme K64A/R63A/R61/R60A) [Cote 2020]; 0.04 mM for alpha-Kdo-(2->4)-alpha-Kdo-(2->6)-[O-deacylated Escherichia coli Kdo2-lipid A] (pH 7.5, 37°C, mutant enzyme K64A/R63A) [Cote 2020]; 0.056 mM for alpha-Kdo-(2->4)-alpha-Kdo-(2->6)-[O-deacylated Escherichia coli Kdo2-lipid A] (pH 7.5, 37°C, mutant enzyme R60A/R63A/R64A) [Cote 2020]; 0.0025 mM for ADP-L-glycero-beta-D-manno-heptose (pH 7.5, 37°C, mutant enzyme R61A) [Milicaj 2022]; 0.0029 mM for ADP-L-glycero-beta-D-manno-heptose (pH 7.5, 37°C, wild-type enzyme) [Milicaj 2022]; 0.006 mM for ADP-L-glycero-beta-D-manno-heptose (pH 7.5, 37°C, mutant enzyme R60A) [Milicaj 2022]; 0.008 mM for ADP-L-glycero-beta-D-manno-heptose (pH 7.5, 37°C, mutant enzyme R64A) [Milicaj 2022]; 0.01 mM for ADP-L-glycero-beta-D-manno-heptose (pH 7.5, 37°C, mutant enzyme R63A) [Milicaj 2022]; 0.015 mM for ADP-L-glycero-beta-D-manno-heptose (pH 7.5, 37°C, mutant enzyme R120A) [Milicaj 2022]
kcat in Escherichia coli: 0.76 s-1 for (3-deoxy-alpha-D-manno-oct-2-ulopyranosylonate)-(2->4)-(3-deoxy-alpha-D-manno-oct-2-ulopyranosylonate)-(2->6)-2-deoxy-2-amino-4-O-phospho-beta-D-glucopyranosyl-(1->6)-2-deoxy-2-amino-1-O-phosphono-alpha-D-glucopyranose (pH and temperature not specified in the publication, in absence of detergent) [Czyzyk 2011]; 1.05 s-1 for (3-deoxy-alpha-D-manno-oct-2-ulopyranosylonate)-(2->4)-(3-deoxy-alpha-D-manno-oct-2-ulopyranosylonate)-(2->6)-2-deoxy-2-amino-4-O-phospho-beta-D-glucopyranosyl-(1->6)-2-deoxy-2-amino-1-O-phosphono-alpha-D-glucopyranose (pH and temperature not specified in the publication, with Triton X-100) [Czyzyk 2011]; 1.06 s-1 for (3-deoxy-alpha-D-manno-oct-2-ulopyranosylonate)-(2->4)-(3-deoxy-alpha-D-manno-oct-2-ulopyranosylonate)-(2->6)-2-deoxy-2-[[(3R)-3-(dodecanoyloxy)tetradecanoyl]amino]-4-O-phospho-beta-D-glucopyranosyl-(1->6)-2-deoxy-2-[[(3R)-3-hydroxytetradecanoyl]amino]-1-O-phosphono-alpha-D-glucopyranose (pH and temperature not specified in the publication, in absence of detergent) [Czyzyk 2011]; 1.06 s-1 for (3-deoxy-alpha-D-manno-oct-2-ulopyranosylonate)-(2->6)-2-deoxy-2-[[(3R)-3-(dodecanoyloxy)tetradecanoyl]amino]-3-O-[(3R)-3-(tetradecanoyloxy)tetradecanoyl]-4-O-phospho-beta-D-glucopyranosyl-(1->6)-2-deoxy-3-O-[(3R)-3-hydroxytetradecanoyl]-2-[[(3R)-3-(tetradecanoyloxy)tetradecanoyl]amino]-1-O-phosphono-alpha-D-glucopyranose (pH and temperature not specified in the publication, with Triton X-100) [Czyzyk 2011]; 1.47 s-1 for (3-deoxy-alpha-D-manno-oct-2-ulopyranosylonate)-(2->4)-(3-deoxy-alpha-D-manno-oct-2-ulopyranosylonate)-(2->6)-2-deoxy-2-[[(3R)-3-(dodecanoyloxy)tetradecanoyl]amino]-4-O-phospho-beta-D-glucopyranosyl-(1->6)-2-deoxy-2-[[(3R)-3-hydroxytetradecanoyl]amino]-1-O-phosphono-alpha-D-glucopyranose (pH and temperature not specified in the publication, with Triton X-100) [Czyzyk 2011]; 4.7 s-1 for (3-deoxy-alpha-D-manno-oct-2-ulopyranosylonate)-(2->4)-(3-deoxy-alpha-D-manno-oct-2-ulopyranosylonate)-(2->6)-2-deoxy-2-[[(3R)-3-(dodecanoyloxy)tetradecanoyl]amino]-3-O-[(3R)-3-(tetradecanoyloxy)tetradecanoyl]-4-O-phospho-beta-D-glucopyranosyl-(1->6)-2-deoxy-3-O-[(3R)-3-hydroxytetradecanoyl]-2-[[(3R)-3-hydroxytetradecanoyl]amino]-1-O-phosphono-alpha-D-glucopyranose (pH and temperature not specified in the publication, with Triton X-100) [Czyzyk 2011]; 6.6 s-1 for (3-deoxy-alpha-D-manno-oct-2-ulopyranosylonate)-(2->4)-(3-deoxy-alpha-D-manno-oct-2-ulopyranosylonate)-(2->6)-2-deoxy-2-[[(3R)-3-(dodecanoyloxy)tetradecanoyl]amino]-3-O-[(3R)-3-(tetradecanoyloxy)tetradecanoyl]-4-O-phospho-beta-D-glucopyranosyl-(1->6)-2-deoxy-3-O-[(3R)-3-hydroxytetradecanoyl]-2-[[(3R)-3-hydroxytetradecanoyl]amino]-1-O-phosphono-alpha-D-glucopyranose (pH and temperature not specified in the publication, in absence of detergent) [Czyzyk 2011]
kcat in Escherichia coli: 8 s-1 for (3-deoxy-alpha-D-manno-oct-2-ulopyranosylonate)-(2->6)-2-deoxy-2-[[(3R)-3-(dodecanoyloxy)tetradecanoyl]amino]-3-O-[(3R)-3-(tetradecanoyloxy)tetradecanoyl]-4-O-phospho-beta-D-glucopyranosyl-(1->6)-2-deoxy-3-O-[(3R)-3-hydroxytetradecanoyl]-2-[[(3R)-3-(tetradecanoyloxy)tetradecanoyl]amino]-1-O-phosphono-alpha-D-glucopyranose (pH and temperature not specified in the publication, in absence of detergent) [Czyzyk 2011]; 0.116 s-1 for alpha-Kdo-(2->4)-alpha-Kdo-(2->6)-[O-deacylated Escherichia coli Kdo2-lipid A] (pH 7.5, 37°C, mutant enzyme R189A) [Cote 2020]; 0.14 s-1 for alpha-Kdo-(2->4)-alpha-Kdo-(2->6)-[O-deacylated Escherichia coli Kdo2-lipid A] (pH 7.5, 37°C, mutant enzyme K192A) [Cote 2020]; 0.198 s-1 for alpha-Kdo-(2->4)-alpha-Kdo-(2->6)-[O-deacylated Escherichia coli Kdo2-lipid A] (pH 7.5, 37°C, mutant enzyme R60A) [Cote 2020]; 0.2 s-1 for alpha-Kdo-(2->4)-alpha-Kdo-(2->6)-[O-deacylated Escherichia coli Kdo2-lipid A] (pH 7.5, 37°C, mutant enzyme K64A/R63A/R61A) [Cote 2020]; 0.21 s-1 for alpha-Kdo-(2->4)-alpha-Kdo-(2->6)-[O-deacylated Escherichia coli Kdo2-lipid A] (pH 7.5, 37°C, mutant enzyme K64A/R63A/R61A/R60A) [Cote 2020]; 0.21 s-1 for alpha-Kdo-(2->4)-alpha-Kdo-(2->6)-[O-deacylated Escherichia coli Kdo2-lipid A] (pH 7.5, 37°C, mutant enzyme K98A) [Cote 2020]; 0.25 s-1 for alpha-Kdo-(2->4)-alpha-Kdo-(2->6)-[O-deacylated Escherichia coli Kdo2-lipid A] (pH 7.5, 37°C, mutant enzyme K64A/R63A) [Cote 2020]; 0.26 s-1 for alpha-Kdo-(2->4)-alpha-Kdo-(2->6)-[O-deacylated Escherichia coli Kdo2-lipid A] (pH 7.5, 37°C, mutant enzyme R120A/R61A) [Cote 2020]; 0.28 s-1 for alpha-Kdo-(2->4)-alpha-Kdo-(2->6)-[O-deacylated Escherichia coli Kdo2-lipid A] (pH 7.5, 37°C, mutant enzyme R60A/R63A/R64A) [Cote 2020]; 0.281 s-1 for alpha-Kdo-(2->4)-alpha-Kdo-(2->6)-[O-deacylated Escherichia coli Kdo2-lipid A] (pH 7.5, 37°C, mutant enzyme R120A/R60A) [Cote 2020]; 0.32 s-1 for alpha-Kdo-(2->4)-alpha-Kdo-(2->6)-[O-deacylated Escherichia coli Kdo2-lipid A] (pH 7.5, 37°C, mutant enzyme R120A) [Cote 2020]; 0.33 s-1 for alpha-Kdo-(2->4)-alpha-Kdo-(2->6)-[O-deacylated Escherichia coli Kdo2-lipid A] (pH 7.5, 37°C, mutant enzyme K64A) [Cote 2020]; 0.36 s-1 for alpha-Kdo-(2->4)-alpha-Kdo-(2->6)-[O-deacylated Escherichia coli Kdo2-lipid A] (pH 7.5, 37°C, wild-type enzyme) [Cote 2020]; 0.36 s-1 for alpha-Kdo-(2->4)-alpha-Kdo-(2->6)-[O-deacylated Escherichia coli Kdo2-lipid A] (pH 7.5, 37°C, mutant enzyme R61A) [Cote 2020]; 0.37 s-1 for alpha-Kdo-(2->4)-alpha-Kdo-(2->6)-[O-deacylated Escherichia coli Kdo2-lipid A] (pH 7.5, 37°C, mutant enzyme R120A/R63A) [Cote 2020]
kcat in Escherichia coli: 0.41 s-1 for alpha-Kdo-(2->4)-alpha-Kdo-(2->6)-[O-deacylated Escherichia coli Kdo2-lipid A] (pH 7.5, 37°C, mutant enzyme R63A) [Cote 2020]; 0.47 s-1 for alpha-Kdo-(2->4)-alpha-Kdo-(2->6)-[O-deacylated Escherichia coli Kdo2-lipid A] (pH 7.5, 37°C, mutant enzyme R120A/K64A) [Cote 2020]; 0.198 s-1 for ADP-L-glycero-beta-D-manno-heptose (pH 7.5, 37°C, mutant enzyme R60A) [Milicaj 2022]; 0.32 s-1 for ADP-L-glycero-beta-D-manno-heptose (pH 7.5, 37°C, mutant enzyme R120A) [Milicaj 2022]; 0.33 s-1 for ADP-L-glycero-beta-D-manno-heptose (pH 7.5, 37°C, mutant enzyme R64A) [Milicaj 2022]; 0.36 s-1 for ADP-L-glycero-beta-D-manno-heptose (pH 7.5, 37°C, wild-type enzyme) [Milicaj 2022]; 0.36 s-1 for ADP-L-glycero-beta-D-manno-heptose (pH 7.5, 37°C, mutant enzyme R61A) [Milicaj 2022]; 0.41 s-1 for ADP-L-glycero-beta-D-manno-heptose (pH 7.5, 37°C, mutant enzyme R63A) [Milicaj 2022]
kcat/KM in Escherichia coli: 170 mM-1 s-1 for (3-deoxy-alpha-D-manno-oct-2-ulopyranosylonate)-(2->6)-2-deoxy-2-[[(3R)-3-(dodecanoyloxy)tetradecanoyl]amino]-3-O-[(3R)-3-(tetradecanoyloxy)tetradecanoyl]-4-O-phospho-beta-D-glucopyranosyl-(1->6)-2-deoxy-3-O-[(3R)-3-hydroxytetradecanoyl]-2-[[(3R)-3-(tetradecanoyloxy)tetradecanoyl]amino]-1-O-phosphono-alpha-D-glucopyranose (pH and temperature not specified in the publication, in absence of detergent) [Czyzyk 2011]; 220 mM-1 s-1 for (3-deoxy-alpha-D-manno-oct-2-ulopyranosylonate)-(2->4)-(3-deoxy-alpha-D-manno-oct-2-ulopyranosylonate)-(2->6)-2-deoxy-2-[[(3R)-3-(dodecanoyloxy)tetradecanoyl]amino]-3-O-[(3R)-3-(tetradecanoyloxy)tetradecanoyl]-4-O-phospho-beta-D-glucopyranosyl-(1->6)-2-deoxy-3-O-[(3R)-3-hydroxytetradecanoyl]-2-[[(3R)-3-hydroxytetradecanoyl]amino]-1-O-phosphono-alpha-D-glucopyranose (pH and temperature not specified in the publication, in absence of detergent) [Czyzyk 2011]; 340 mM-1 s-1 for (3-deoxy-alpha-D-manno-oct-2-ulopyranosylonate)-(2->6)-2-deoxy-2-[[(3R)-3-(dodecanoyloxy)tetradecanoyl]amino]-3-O-[(3R)-3-(tetradecanoyloxy)tetradecanoyl]-4-O-phospho-beta-D-glucopyranosyl-(1->6)-2-deoxy-3-O-[(3R)-3-hydroxytetradecanoyl]-2-[[(3R)-3-(tetradecanoyloxy)tetradecanoyl]amino]-1-O-phosphono-alpha-D-glucopyranose (pH and temperature not specified in the publication, with Triton X-100) [Czyzyk 2011]; 520 mM-1 s-1 for (3-deoxy-alpha-D-manno-oct-2-ulopyranosylonate)-(2->4)-(3-deoxy-alpha-D-manno-oct-2-ulopyranosylonate)-(2->6)-2-deoxy-2-[[(3R)-3-(dodecanoyloxy)tetradecanoyl]amino]-3-O-[(3R)-3-(tetradecanoyloxy)tetradecanoyl]-4-O-phospho-beta-D-glucopyranosyl-(1->6)-2-deoxy-3-O-[(3R)-3-hydroxytetradecanoyl]-2-[[(3R)-3-hydroxytetradecanoyl]amino]-1-O-phosphono-alpha-D-glucopyranose (pH and temperature not specified in the publication, with Triton X-100) [Czyzyk 2011]; 1100 mM-1 s-1 for (3-deoxy-alpha-D-manno-oct-2-ulopyranosylonate)-(2->4)-(3-deoxy-alpha-D-manno-oct-2-ulopyranosylonate)-(2->6)-2-deoxy-2-[[(3R)-3-(dodecanoyloxy)tetradecanoyl]amino]-4-O-phospho-beta-D-glucopyranosyl-(1->6)-2-deoxy-2-[[(3R)-3-hydroxytetradecanoyl]amino]-1-O-phosphono-alpha-D-glucopyranose (pH and temperature not specified in the publication, in absence of detergent) [Czyzyk 2011]; 2100 mM-1 s-1 for (3-deoxy-alpha-D-manno-oct-2-ulopyranosylonate)-(2->4)-(3-deoxy-alpha-D-manno-oct-2-ulopyranosylonate)-(2->6)-2-deoxy-2-amino-4-O-phospho-beta-D-glucopyranosyl-(1->6)-2-deoxy-2-amino-1-O-phosphono-alpha-D-glucopyranose (pH and temperature not specified in the publication, with Triton X-100) [Czyzyk 2011]

References:
[Czyzyk 2011] Czyzyk, D.J.; Liu, C.; Taylor, E.A. Lipopolysaccharide biosynthesis without the lipids: recognition promiscuity of Escherichia coli heptosyltransferase I (2011), Biochemistry, 50, 10570-10572.
[Moreau 2008] Moreau, F.; Desroy, N.; Genevard, J.M.; Vongsouthi, V.; Gerusz, V.; Le Fralliec, G.; Oliveira, C.; Floquet, S.; Denis, A.; Escaich, S.; Wolf, K.; Busemann, M.; Aschenbrenner, A. Discovery of new Gram-negative antivirulence drugs: structure and properties of novel E. coli WaaC inhibitors (2008), Bioorg. Med. Chem. Lett., 18, 4022-4026.
[Gronow 2000] Gronow, S.; Brabetz, W.; Brade, H. Comparative functional characterization in vitro of heptosyltransferase I (WaaC) and II (WaaF) from Escherichia coli (2000), Eur. J. Biochem., 267, 6602-6611.
[Kadrmas 1998] Kadrmas, J.L.; Raetz, C.R. Enzymatic synthesis of lipopolysaccharide in Escherichia coli. Purification and properties of heptosyltransferase I (1998), J. Biol. Chem., 273, 2799-2807.
[Gronow 2001] Gronow, S.; Oertelt, C.; Ervelไ, E.; Zamyatina, A.; Kosma, P.; Skurnik, M.; Holst, O. Characterization of the physiological substrate for lipopolysaccharide heptosyltransferases I and II (2001), J. Endotoxin Res., 7, 263-270.
[Czyzyk 2013] Czyzyk, D.J.; Sawant, S.S.; Ramirez-Mondragon, C.A.; Hingorani, M.M.; Taylor, E.A. Escherichia coli heptosyltransferase I: investigation of protein dynamics of a GT-B structural enzyme (2013), Biochemistry, 52, 5158-5160.
[Cote 2020] Cote, J.; Hecht, C.; Patel, K.; Ramirez-Mondragon, C.; Sham, Y.; Taylor, E. Opposites Attract Escherichia coli heptosyltransferase i conformational changes induced by interactions between the substrate and positively charged residues (2020), Biochemistry, 59, 3135-3147 .
[Nkosana 2018] Nkosana, N.; Czyzyk, D.; Siegel, Z.; Cote, J.; Taylor, E. Synthesis, kinetics and inhibition of Escherichia coli Heptosyltransferase I by monosaccharide analogues of Lipid A (2018), Bioorg. Med. Chem. Lett., 28, 594-600 .
[Milicaj 2022] Milicaj, J.; Hassan, B.; Cote, J.; Ramirez-Mondragon, C.; Jaunbocus, N.; Rafalowski, A.; Patel, K.; Castro, C.; Muthyala, R.; Sham, Y.; Taylor, E. Discovery of first-in-class nanomolar inhibitors of heptosyltransferase I reveals a new aminoglycoside target and potential alternative mechanism of action (2022), Sci. Rep., 12, 7302 .